Ligand: Pvf1
Organism: Drosophila melanogaster

Receptors in cell-cell communication lists:
- Pvr: listed by FlyPhoneDB, FlyPhoneDB2; PVR RTK signaling pathway; high rank; annotation
- Ret: listed by FlyPhoneDB2; other; moderate rank; prediction
- dlp: listed by FlyPhoneDB2; other; moderate rank; prediction
- frac: listed by FlyPhoneDB2; other; moderate rank; prediction